ROS Detoxification in Homo sapiens
Subsystem of Bordbar2011_TissueSpecific-Hepatocyte_MetabolicNetwork (BioModels MODEL1111070001), a genome-scale metabolic model of Homo sapiens. It holds 3 reactions and 4 genes.

1. superoxide dismutase
   2 H+ + 2 Superoxide -> Hydrogen peroxide + O2  (cytoplasm)
   Genes: NM_000454.4

2. superoxide dismutase, mitochondrial
   2 H+ + 2 Superoxide -> Hydrogen peroxide + O2  (mitochondrion)
   Genes: NM_001024466.1 or NM_000636.2 or NM_001024465.1

3. superoxide dismutase, peroxisome
   2 H+ + 2 Superoxide -> Hydrogen peroxide + O2  (peroxisome)

Genes: NM_000454.4, NM_001024466.1, NM_000636.2, NM_001024465.1